4 isopentenyl diphosphate + dimethylallyl diphosphate = (2E,6E,10E,14E)-geranylfarnesyl diphosphate + 4 diphosphate
Rhea reaction RHEA:66860

Left side:
- 4 x isopentenyl diphosphate [isopentenyl diphosphate(3−)]: CHEBI:128769; formula C5H9O7P2, charge -3; SMILES C=C(C)CCOP(=O)([O-])OP(=O)([O-])[O-]
- dimethylallyl diphosphate [prenyl diphosphate(3−)]: CHEBI:57623; formula C5H9O7P2, charge -3; SMILES CC(C)=CCOP(=O)([O-])OP(=O)([O-])[O-]
Right side:
- (2E,6E,10E,14E)-geranylfarnesyl diphosphate [all-trans-pentaprenyl diphosphate(3−)]: CHEBI:57907; formula C25H41O7P2, charge -3; SMILES CC(C)=CCC/C(C)=C/CC/C(C)=C/CC/C(C)=C/CC/C(C)=C/COP(=O)([O-])OP(=O)([O-])[O-]
- 4 x diphosphate [diphosphate(3−)]: CHEBI:33019; formula HO7P2, charge -3; SMILES O=P([O-])([O-])OP(=O)([O-])O
Reaction SMILES (left to right): C=C(C)CCOP(=O)([O-])OP(=O)([O-])[O-].C=C(C)CCOP(=O)([O-])OP(=O)([O-])[O-].C=C(C)CCOP(=O)([O-])OP(=O)([O-])[O-].C=C(C)CCOP(=O)([O-])OP(=O)([O-])[O-].CC(C)=CCOP(=O)([O-])OP(=O)([O-])[O-]>>CC(C)=CCC/C(C)=C/CC/C(C)=C/CC/C(C)=C/CC/C(C)=C/COP(=O)([O-])OP(=O)([O-])[O-].O=P([O-])([O-])OP(=O)([O-])O.O=P([O-])([O-])OP(=O)([O-])O.O=P([O-])([O-])OP(=O)([O-])O.O=P([O-])([O-])OP(=O)([O-])O
Status: approved, chemically balanced.

Enzymes curated in Swiss-Prot (6 proteins, 6 organisms):
- Aspergillus aculeatus (strain ATCC 16872 / CBS 172.66 / WB 5094): vrcA, Bifunctional sesterterpene synthase (A0A1L9WQI2; physiological direction left-to-right; experimental; PMID:38261827)
- Aspergillus terreus: sttA, Preaspterpenacid I synthase sttA (P9WEV2; physiological direction left-to-right; experimental; PMID:34085529)
- Aspergillus terreus (strain NIH 2624 / FGSC A1156): sttA, Preaspterpenacid I synthase sttA (Q0CRW6; physiological direction left-to-right; experimental; PMID:34085529)
- Emericella variicolor (Aspergillus stellatus): Stl-SS, Stellatatriene synthase (A0A0P0ZEM1; physiological direction left-to-right; experimental; PMID:26351860)
- Fusarium oxysporum (Fusarium vascular wilt): Fusoxypene synthase (P9WER6; physiological direction left-to-right; experimental; PMID:34085529)
- Leucosceptrum canum (Hairy white-wand) (Clerodendron leucosceptrum): GFDPS, Geranylfarnesyl diphosphate synthase, chloroplastic (A0A0U3BRC5; physiological direction left-to-right; experimental; PMID:26941091)

Literature: PMID:28841019, PMID:26941091, PMID:38261827
